Urobilinogen
Rattus norvegicus, Comparative Toxicogenomics Database, MeSH D014558

Effects on cell and tissue processes:
- [Soot affects regulation of metabolic process] which results in increased abundance of Urobilinogen, in Serum (PMID 31437482)
